glucosamine kinase
EC 2.7.1.8
Class: Transferases > Transferring phosphorus-containing groups > Phosphotransferases with an alcohol group as acceptor
Systematic name: ATP:D-glucosamine 6-phosphotransferase
Also called: glucosamine kinase (phosphorylating); ATP:2-amino-2-deoxy-D-glucose-6-phosphotransferase; aminodeoxyglucose kinase; ATP:D-glucosamine phosphotransferase

Reaction
ATP + D-glucosamine = ADP + D-glucosamine 6-phosphate

Reactions in KEGG
ATP + D-Glucosamine <=> ADP + D-Glucosamine 6-phosphate (R01961)

Substrates
ATP; D-glucosamine

Products
ADP; D-glucosamine 6-phosphate

Pathways
Amino sugar and nucleotide sugar metabolism (map00520)
Metabolic pathways (map01100)

Comment
The enzyme is specific for glucosamine and has only a minor activity with D-glucose. Two unrelated enzymes with this activity have been described. One type was studied in the bacterium Vibrio cholerae, where it participates in a chitin degradation pathway. The other type has been described from actinobacteria, where it is involved in the incorporation of environmental glucosamine into antibiotic biosynthesis pathways. cf. EC 2.7.1.147, ADP-specific glucose/glucosamine kinase.

Orthologs
glucosamine kinase (gspK, K18676)

History
EC 2.7.1.8 created 1961, modified 2014, modified 2020

References
BUEDING E and MACKINNON JA. Hexokinases of Schistosoma mansoni. J Biol Chem 215:495-506 (1955) PMID:13242546
Park JK et al. Isolation of a glucosamine-specific kinase, a unique enzyme of Vibrio cholerae. J Biol Chem 277:15573-8 (2002) PMID:11850417
Manso JA et al. Molecular Fingerprints for a Novel Enzyme Family in Actinobacteria with Glucosamine Kinase Activity. mBio 10:e00239-19 (2019) PMID:31088917
